Malathion
Danio rerio, Comparative Toxicogenomics Database, MeSH D008294

Malathion affects the expression of mRNA:
- abcb4, gpx1a, gstz1, sod1 (PMID 36345843)
- tnfb (PMID 31521933)

Malathion results in decreased expression of mRNA:
- casp8, thrb (PMID 31521933)
- cat, sod2 (PMID 36345843)

Malathion results in increased expression of mRNA:
- cyp3c1, nfe2l2a (PMID 36345843)
- cyp19a1a (PMID 31521933)

Malathion results in decreased activity of protein:
- ache (PMID 36345843)

Malathion affects the activity of protein:
- cat (PMID 36345843)

Interactions in context:
- Vitamin B 12 affects the reaction [Malathion affects the expression of ABCB4 mRNA] (PMID 36345843)
- Vitamin B 12 inhibits the reaction [Malathion results in decreased activity of ACHE protein] (PMID 36345843)
- [Malathion co-treated with Chlorpyrifos] results in decreased expression of BAXA mRNA (PMID 31521933)
- [Malathion co-treated with Chlorpyrifos co-treated with cyhalothrin] results in increased expression of CASP9 mRNA (PMID 31521933)
- [Malathion co-treated with cyhalothrin] results in increased expression of CASP9 mRNA (PMID 31521933)
- [Caffeine co-treated with carbendazim co-treated with 2-hydroxyatrazine co-treated with Diuron co-treated with Malathion co-treated with Estradiol Congeners co-treated with bisphenol A co-treated with fipronil co-treated with Triclosan] results in decreased expression of CAT mRNA (PMID 29960196)
- [Malathion co-treated with Chlorpyrifos co-treated with cyhalothrin] results in decreased expression of CAT mRNA (PMID 31521933)
- [Malathion co-treated with cyhalothrin] results in decreased expression of CAT mRNA (PMID 31521933)
- Vitamin B 12 affects the reaction [Malathion affects the activity of CAT protein] (PMID 36345843)
- Vitamin B 12 affects the reaction [Malathion results in decreased expression of CAT mRNA] (PMID 36345843)
- [Malathion co-treated with Chlorpyrifos co-treated with cyhalothrin] results in increased expression of CRHB mRNA (PMID 31521933)
- [Malathion co-treated with Chlorpyrifos] results in increased expression of CRHB mRNA (PMID 31521933)
- [Malathion co-treated with cyhalothrin] affects the expression of CRHB mRNA (PMID 31521933)
- [Malathion co-treated with Chlorpyrifos co-treated with cyhalothrin] results in increased expression of CXCL18B mRNA (PMID 31521933)
- [Malathion co-treated with cyhalothrin] results in increased expression of CXCL18B mRNA (PMID 31521933)
- [Malathion co-treated with Chlorpyrifos co-treated with cyhalothrin] affects the expression of CYP19A1A mRNA (PMID 31521933)
- [Malathion co-treated with cyhalothrin] affects the expression of CYP19A1A mRNA (PMID 31521933)
- [Caffeine co-treated with carbendazim co-treated with 2-hydroxyatrazine co-treated with Diuron co-treated with Malathion co-treated with Estradiol Congeners co-treated with bisphenol A co-treated with fipronil co-treated with Triclosan] results in increased expression of CYP19A1B mRNA (PMID 29960196)
- [Caffeine co-treated with carbendazim co-treated with 2-hydroxyatrazine co-treated with Diuron co-treated with Malathion co-treated with Estradiol Congeners co-treated with bisphenol A co-treated with fipronil co-treated with Triclosan] results in increased expression of CYP1A mRNA (PMID 29960196)
- Vitamin B 12 affects the reaction [Malathion results in increased expression of CYP3C1 mRNA] (PMID 36345843)
- [Malathion co-treated with Chlorpyrifos co-treated with cyhalothrin] results in decreased expression of ESR1 mRNA (PMID 31521933)
- [Malathion co-treated with Chlorpyrifos] results in increased expression of ESR1 mRNA (PMID 31521933)
- Vitamin B 12 affects the reaction [Malathion affects the expression of GPX1A mRNA] (PMID 36345843)
- Vitamin B 12 affects the reaction [Malathion affects the expression of GSTZ1 mRNA] (PMID 36345843)
- [Malathion co-treated with Chlorpyrifos co-treated with cyhalothrin] results in decreased expression of IL1B mRNA (PMID 31521933)
- [Malathion co-treated with Chlorpyrifos] results in decreased expression of IL1B mRNA (PMID 31521933)
- [Malathion co-treated with cyhalothrin] results in decreased expression of IL1B mRNA (PMID 31521933)
- Vitamin B 12 inhibits the reaction [Malathion results in increased expression of NFE2L2A mRNA] (PMID 36345843)
- [Malathion co-treated with Chlorpyrifos] results in increased expression of SOD1 mRNA (PMID 31521933)
- Vitamin B 12 affects the reaction [Malathion affects the expression of SOD1 mRNA] (PMID 36345843)
- Vitamin B 12 affects the reaction [Malathion results in decreased expression of SOD2 mRNA] (PMID 36345843)
- [Malathion co-treated with Chlorpyrifos] results in increased expression of THRAA mRNA (PMID 31521933)
- [Malathion co-treated with cyhalothrin] results in decreased expression of THRAA mRNA (PMID 31521933)
- [Malathion co-treated with Chlorpyrifos co-treated with cyhalothrin] results in decreased expression of THRB mRNA (PMID 31521933)
- [Malathion co-treated with cyhalothrin] results in decreased expression of THRB mRNA (PMID 31521933)
- [Malathion co-treated with Chlorpyrifos co-treated with cyhalothrin] affects the expression of TNFB mRNA (PMID 31521933)
- [Malathion co-treated with Chlorpyrifos] results in increased expression of TNFB mRNA (PMID 31521933)
- [Malathion co-treated with cyhalothrin] results in decreased expression of TNFB mRNA (PMID 31521933)
- [Malathion co-treated with Chlorpyrifos co-treated with cyhalothrin] results in decreased expression of TP53 mRNA (PMID 31521933)
- [Malathion co-treated with Chlorpyrifos] results in decreased expression of TP53 mRNA (PMID 31521933)
- [Malathion co-treated with cyhalothrin] results in decreased expression of TP53 mRNA (PMID 31521933)
- [Malathion co-treated with Chlorpyrifos] results in increased expression of TSHBA mRNA (PMID 31521933)
- [Malathion co-treated with cyhalothrin] results in decreased expression of TSHBA mRNA (PMID 31521933)

Effects on cell and tissue processes:
- Malathion results in increased detection of oxidative stress, in Brain (PMID 36345843)
- Malathion results in increased detection of oxidative stress, in Liver (PMID 36345843)
- [Malathion results in increased detection of oxidative stress] which results in increased abundance of Reactive Oxygen Species, in Liver (PMID 36345843)
- [Malathion results in increased detection of oxidative stress] which results in increased abundance of Thiobarbituric Acid Reactive Substances, in Brain (PMID 36345843)
- [Malathion results in increased detection of oxidative stress] which results in increased abundance of Thiobarbituric Acid Reactive Substances, in Liver (PMID 36345843)
- Vitamin B 12 inhibits the reaction [[Malathion results in increased detection of oxidative stress] which results in increased abundance of Reactive Oxygen Species], in Liver (PMID 36345843)
- Vitamin B 12 inhibits the reaction [[Malathion results in increased detection of oxidative stress] which results in increased abundance of Thiobarbituric Acid Reactive Substances], in Brain (PMID 36345843)
- Vitamin B 12 inhibits the reaction [[Malathion results in increased detection of oxidative stress] which results in increased abundance of Thiobarbituric Acid Reactive Substances], in Liver (PMID 36345843)
- Malathion results in increased DNA catabolic process, endonucleolytic, in Liver (PMID 36345843)
- Vitamin B 12 inhibits the reaction [Malathion results in increased DNA catabolic process, endonucleolytic], in Liver (PMID 36345843)
- Malathion results in decreased glutathione transferase activity, in Liver (PMID 36345843)
- Malathion results in increased glutathione transferase activity, in Brain (PMID 36345843)
- Vitamin B 12 affects the reaction [Malathion results in increased glutathione transferase activity], in Brain (PMID 36345843)
- Vitamin B 12 inhibits the reaction [Malathion results in decreased glutathione transferase activity], in Liver (PMID 36345843)
- Malathion results in increased lipid oxidation, in Liver (PMID 36345843)
- [Malathion results in increased lipid oxidation] which results in increased abundance of Thiobarbituric Acid Reactive Substances, in Liver (PMID 36345843)
- Vitamin B 12 inhibits the reaction [[Malathion results in increased lipid oxidation] which results in increased abundance of Thiobarbituric Acid Reactive Substances], in Liver (PMID 36345843)
- [Chlorpyrifos affects response to insecticide] which results in decreased susceptibility to Malathion, in Body Regions (PMID 31521933)
- [cyhalothrin results in increased response to insecticide] which results in increased susceptibility to Malathion, in Body Regions (PMID 31521933)
- Malathion affects response to insecticide, in Body Regions (PMID 31521933)
- [Malathion affects response to insecticide] which results in decreased susceptibility to Chlorpyrifos, in Body Regions (PMID 31521933)
- [Malathion affects response to insecticide] which results in increased susceptibility to cyhalothrin, in Body Regions (PMID 31521933)
- Malathion affects superoxide dismutase activity, in Liver (PMID 36345843)
- Vitamin B 12 affects the reaction [Malathion affects superoxide dismutase activity], in Liver (PMID 36345843)
- [Vitamin B 12 co-treated with Malathion] affects superoxide dismutase activity, in Brain (PMID 36345843)
- Malathion results in decreased swimming behavior (PMID 36345843)
- Vitamin B 12 inhibits the reaction [Malathion results in decreased swimming behavior] (PMID 36345843)
